Organism: Escherichia coli
Category: Protein Pathway / Gene Regulatory; Cellular Response

## Description
The lysine carboxylase operon consists of cadB and cadA genes. This operon's transcription activation can be controlled by GadE-RcsB DNA binding transcriptional activator, GadX (GadX DNA-binding transcriptional dual regulator) , CadC (CadC DNA-binding transcriptional activator) or Lrp (Lrp transcriptional dual regulator) in unspecified binding site locations. This operon's transcription inactivation is controlled by H-NS (H-NS DNA-binding transcriptional dual regulator) binding to -32, -129, -175, -260 or -317 bp of the promoter site. This operon's transcription inactivation can also be controlled by ArcA-Phosphorylated DNA-binding transcriptional dual regulator binding to -179 bp of the promoter site.

## Proteins
HTH-type transcriptional regulator GadX (gadX, P37639); DNA-directed RNA polymerase subunit beta (rpoB, P0A8V2); DNA-directed RNA polymerase subunit beta' (rpoC, P0A8T7); RNA polymerase, sigma 70 (sigma D) factor (rpoD, P00579); DNA-directed RNA polymerase subunit alpha (rpoA, P0A7Z4)

## Steps
1. RNA polymerase sigma 70 (rpoC, rpoB, rpoA, rpoD) => RNA polymerase sigma 70 (rpoC, rpoB, rpoA, rpoD) (the change is not specified)
2. RNA polymerase sigma 70 (rpoC, rpoB, rpoA, rpoD) => Promoter + RNA polymerase sigma 70 (rpoC, rpoB, rpoA, rpoD)
3. HTH-type transcriptional regulator GadX (gadX) => HTH-type transcriptional regulator GadX (gadX) (the change is not specified)

## References
PMID 2527331, PMID 7001435, PMID 24816374, PMID 7830562, PMID 19703467, PMID 14702398, PMID 14529615, PMID 9692215, PMID 21034467, PMID 20435136, PMID 16491024, PMID 3163049, PMID 14711822, PMID 21890697, PMID 1556086, PMID 8195083, PMID 8808945, PMID 6767681, PMID 9171439, PMID 9075621, PMID 9172436, PMID 21441513, PMID 8381784, PMID 7836317, PMID 8022268, PMID 18086202, PMID 1370290

Pathway: Operon: Lysine Decarboxylase II (SMP0002262, PW002330)